Disease: Growth hormone insensitivity with immunodeficiency
KEGG disease H00931
Category: Endocrine and metabolic disease

Growth hormone insensitivity with immunodeficiency (GHISID) is a combined phenotype of growth hormone insensitivity that resembles Laron syndrome and immunodeficiency. Homozygous inactivating mutation in the STAT5b, a component of the GH signaling pathway, leads to a complete absence of protein expression.

Genes
* (GHISID1/2) STAT5B (signal transducer and activator of transcription 5B)

Pathways
* JAK-STAT signaling pathway (hsa04630)

Networks
* JAK-STAT signaling (nt06518)

Classification
* Human diseases in ICD-11 classification > 05 Endocrine, nutritional or metabolic diseases > Endocrine diseases > Disorders of the pituitary hormone system > 5A61  Hypofunction or certain other specified disorders of pituitary gland
* Pathway-based classification of diseases > Signal transduction > nt06518  JAK-STAT signaling

Comment
* Laron syndrome is described in H00254.

Cross-references
* ICD-11: 5A61.0
* MeSH: C537871
* OMIM: 245590 618985

References
* Bernasconi A et al. Characterization of immunodeficiency in a patient with growth hormone insensitivity secondary to a novel STAT5b gene mutation. Pediatrics 118:e1584-92 (2006) PMID:17030597 [description, gene]
* Walenkamp MJ et al. Growth hormone secretion and immunological function of a male patient with a homozygous STAT5b mutation. Eur J Endocrinol 156:155-65 (2007) PMID:17287404 [description, gene]
* Klammt J et al. Dominant-negative STAT5B mutations cause growth hormone insensitivity with short stature and mild immune dysregulation. Nat Commun 9:2105 (2018) doi:10.1038/s41467-018-04521-0
